Organism: Nicotiana attenuata (Coyote tobacco)

Sub-pathway: 2-oxobutanoate from L-threonine
Step 1 of 1: Threonine dehydratase, gene TD, UniProt Q9AXU4, EC 4.3.1.19
  L-threonine = 2-oxobutanoate + NH4(+) [RHEA:22108] PMID:17085687
  Cofactors: pyridoxal 5'-phosphate
  Location: Plastid, chloroplast
  Function: Catalyzes the conversion of threonine to alpha-keto butyrate in isoleucine (Ile) biosynthesis (PubMed:17085687). Required for JA-Ile biosynthesis, a signaling molecule involved in defense and resistance to the herbivore Manduca sexta caterpillars (PubMed:17085687).
  Evidence for the pathway: curator inference

Pathway: L-isoleucine biosynthesis (amino-acid biosynthesis) in Nicotiana attenuata (Coyote tobacco).
